A lipid-related gene of Danio rerio (LIPID MAPS Proteome Database).

GO function: lipid binding (IEA)
GO process: lipid transport (IEA); lipoprotein metabolic process (IEA)
GO component: extracellular region (IEA)
Domains: Apolipoprotein L

This is apol1, apolipoprotein L, 1 (Danio rerio).